BEZHANI_BRM-101_UP
Arabidopsis thaliana, PlantGSEA

Upregulated in brm-101 (Table S1 PubmedID:17293567)

Chromatin remodeling is emerging as a central mechanism for patterning and differentiation in multicellular eukaryotes. SWI/SNF chromatin remodeling atPases are conserved in the animal and plant kingdom and regulate transcriptional programs in response to endogenous and exogenous cues. In contrast with their metazoan orthologs, null mutants in two Arabidopsis thaliana SWI/SNF atPases, BRAHMA (BRM) and SPLAYED (SYD), are viable, facilitating investigation of their role in the organism. Previous analyses revealed that syd and brm null mutants exhibit both similar and distinct developmental defects, yet the functional relationship between the two closely related atPases is not understood. Another central question is whether these proteins act as general or specific transcriptional regulators. Using global expression studies, double mutant analysis, and protein interaction assays, we find overlapping functions for the two SWI/SNF atPases. This partial diversification may have allowed expansion of the SWI/SNF atPase regulatory repertoire, while preserving essential ancestral functions. Moreover, only a small fraction of all genes depends on SYD or BRM for expression, indicating that these SWI/SNF atPases exhibit remarkable regulatory specificity. Our studies provide a conceptual framework for understanding the role of SWI/SNF chromatin remodeling in regulation of Arabidopsis development.

Authors: Liming Lai and Xijin Ge
Collection: Literature

Genes (90):
- ABCC2 (multidrug resistance-associated protein 2)
- FRO3 (ferric reduction oxidase 3)
- XBAT34 (uncharacterized protein)
- GSTU8 (glutathione S-transferase TAU 8)
- WR3 (nitrate transmembrane transporter)
- LTP3 (lipid transfer protein 3)
- ABCG37 (pleiotropic drug resistance 9)
- AT4G01870 (tolB protein-like protein)
- AT1G58025 (DNA-binding bromodomain-containing protein)
- PNP-A (plant natriuretic peptide A)
- AZI1 (azelaic acid induced 1)
- UGT73B2 (UDP-glucosyltransferase 73B2)
- CHI (chitinase)
- AT1G76380 (DNA-binding bromodomain-containing protein)
- PLC4 (phosphatidylinositol-speciwc phospholipase C4)
- AT5G09570 (Cox19-like CHCH family protein)
- RK3 (receptor kinase 3)
- AT5G61820 (stress up-regulated Nod 19 protein)
- WAK1 (cell wall-associated kinase)
- AT4G12500 (Bifunctional inhibitor/lipid-transfer protein/seed storage 2S albumin superfamily protein)
- AT5G03350 (Legume lectin family protein)
- CDC48B (cell division cycle 48B)
- CPK6 (Calcium-dependent protein kinase family protein)
- CYP72A8 (cytochrome P450, family 72, subfamily A, polypeptide 8)
- CYP81D11 (Cytochrome P450 superfamily protein)
- LURP1 (LURP-one-like protein (DUF567))
- FAR1 (fatty acid reductase 1)
- AT2G12400 (plasma membrane fusion protein)
- PR1 (pathogenesis-related protein 1)
- GSTF3 (glutathione S-transferase F3)
- AT3G18250 (Putative membrane lipoprotein)
- BGL2 (beta-1,3-glucanase 2)
- AT4G13180 (NAD(P)-binding Rossmann-fold superfamily protein)
- FLS5 (flavonol synthase 5)
- DHAR2 (dehydroascorbate reductase 2)
- MLP329 (MLP-like protein 329)
- AT1G21520 (uncharacterized protein)
- NAI2 (DNA topoisomerase-like protein)
- NAC102 (NAC domain containing protein 102)
- JAL34 (Mannose-binding lectin superfamily protein)
- AO1
- LTP2 (lipid transfer protein 2)
- AT3G15720 (Pectin lyase-like superfamily protein)
- AT1G56120 (Leucine-rich repeat transmembrane protein kinase)
- PR5 (pathogenesis-related protein 5)
- ORG1 (OBP3-responsive protein 1)
- UGT72E2 (UDP-Glycosyltransferase superfamily protein)
- AT3G13610 (2-oxoglutarate (2OG) and Fe(II)-dependent oxygenase superfamily protein)
- EXPA10 (expansin A10)
- PCR2 (PLANT CADMIUM RESISTANCE 2)
- AT1G47400 (uncharacterized protein)
- NAC032 (NAC domain containing protein 32)
- OPR2 (12-oxophytodienoate reductase 2)
- PPC3 (phosphoenolpyruvate carboxylase 3)
- SUC1 (sucrose-proton symporter 1)
- AT1G62290 (Saposin-like aspartyl protease family protein)
- AT2G43620 (Chitinase family protein)
- AT1G65500 (uncharacterized protein)
- AT1G17860 (Kunitz family trypsin and protease inhibitor protein)
- BGLU22 (Glycosyl hydrolase superfamily protein)
- AT4G20320 (CTP synthase family protein)
- GSTF6 (glutathione S-transferase 6)
- UGT72E1 (UDP-glucosyl transferase 72E1)
- DDB1B (damaged DNA binding protein 1B)
- AT1G67120 (midasin-like protein)
- AT5G10760 (Eukaryotic aspartyl protease family protein)
- AT3G22540 (hypothetical protein (DUF1677))
- AT4G30170 (Peroxidase family protein)
- BG3 (beta-1,3-glucanase 3)
- EXT4 (extensin 4)
- AT5G64120 (Peroxidase superfamily protein)
- AT4G33550 (Bifunctional inhibitor/lipid-transfer protein/seed storage 2S albumin superfamily protein)
- DMR6 (2-oxoglutarate (2OG) and Fe(II)-dependent oxygenase superfamily protein)
- AT5G26280 (TRAF-like family protein)
- GSTU24 (glutathione S-transferase TAU 24)
- AT1G52200 (PLAC8 family protein)
- SULTR1;2 (sulfate transporter 1;2)
- EARLI1 (Bifunctional inhibitor/lipid-transfer protein/seed storage 2S albumin superfamily protein)
- AT5G64100 (Peroxidase superfamily protein)
- AT4G12490 (Bifunctional inhibitor/lipid-transfer protein/seed storage 2S albumin superfamily protein)
- AT1G09500 (NAD(P)-binding Rossmann-fold superfamily protein)
- COBL5 (COBRA-like protein 5 precursor)
- KUP11 (K+ uptake permease 11)
- AT4G37530 (Peroxidase superfamily protein)
- PAP17 (purple acid phosphatase 17)
- BCB (blue-copper-binding protein)
- AIR1 (Auxin-Induced in Root cultures 1)
- GRP3S (glycine-rich protein 3 short isoform)
- HIPL2 (hipl2 protein precursor)
- BGLU15 (beta glucosidase 15)
